Pathway: phosphatidylethanolamine biosynthesis
Organism: Brucella ovis (strain ATCC 25840 / 63/290 / NCTC 10512)

Class: Phospholipid metabolism

Sub-pathway: phosphatidylethanolamine from CDP-diacylglycerol
Step 2 of 2: Phosphatidylserine decarboxylase proenzyme, gene psd (BOV_0450), UniProt A5VP16, EC 4.1.1.65
  a 1,2-diacyl-sn-glycero-3-phospho-L-serine + H(+) = a 1,2-diacyl-sn-glycero-3-phosphoethanolamine + CO2 [RHEA:20828]
  Cofactors: pyruvate
  Location: Cell membrane; Peripheral membrane protein
  Evidence for the pathway: by sequence model
